MNXR200913: reaction in the MetaNetX namespace

Reaction: a 1,2-diacyl-sn-glycero-3-phospho-(1'-sn-glycerol) (MNXM1364377) + H2O (WATER) = a fatty acid (MNXM1371144) + 2-acyl-sn-glycero-3-phospho-(1'-sn-glycerol) (MNXM150473)
Not balanced or not checked.
Compounds:
- a 1,2-diacyl-sn-glycero-3-phospho-(1'-sn-glycerol) (MNXM1364377; chebi:64716), C8H12O10P*2, charge -1, SMILES [*]C(=O)OC[C@H](COP(=O)([O-])OC[C@@H](O)CO)OC([*])=O
- H2O (WATER; mnx:WATER), H2O, charge 0, SMILES [H]O[H]
- a fatty acid (MNXM1371144; chebi:28868), CO2*, charge -1, SMILES [*]C(=O)[O-]
- 2-acyl-sn-glycero-3-phospho-(1'-sn-glycerol) (MNXM150473; chebi:76528), C7H13O9P*, charge -1, SMILES [*]C(=O)O[C@H](CO)COP(=O)([O-])OC[C@@H](O)CO

The same reaction in each source database:
- Rhea 67428: a 1,2-diacyl-sn-glycero-3-phospho-(1'-sn-glycerol) + H2O = 2-acyl-sn-glycero-3-phospho-(1'-sn-glycerol) + a fatty acid + H(+)
